Caption: Suggested pathway for the formation of β-carbolines and THIQs through the products of Maillard reaction, as a result of condensation of aldehydes product of Strecker degradation with dopamine or tryptamine.
Paper: Endogenous Synthesis of Tetrahydroisoquinoline Derivatives from Dietary Factors: Neurotoxicity Assessment on a 3D Neurosphere Culture. Rania Aro, et al. Molecules. 2022 Nov;27(21):7443. PMC9656915, F1
Pathway figure: Endogenous Synthesis of Tetrahydroisoquinoline Derivatives from Dietary Factors: Neurotoxicity Assessment on a 3D Neurosphere Culture
